ebrA to ebrB operon
Bacillus subtilis 168, SubtiWiki

Genes in order:
1. ebrA (BSU_17300): multidrug efflux transporter
2. ebrB (BSU_17290): multidrug efflux transporter
